Text mining of the figure suggests these Homo sapiens genes: IK, CDK3, PREP, CDK5

Caption: Interaction of tau and DRN. Tau is first prephosphorylated by PKC, CDK-5 and CaMKII, in addition, insulin resistance and lack of insulin inhibit the PI3K/AKT pathway, activating GSK-3β and causing hyperphosphorylation of tau protein. Aβ accelerates the p-tau by mediating the activation of CDK-5 and GSK-3β; Aβ deposition and p-tau interact with each other and can directly induce mitochondrial damage, while p-tau can also induce mitochondrial damage through the PINK1/Parkin signaling pathway, ultimately leading to apoptosis of retinal neuronal cells and DRN. Both Aβ and tau can activate microglia through NF-κB and ERK signaling pathways, releasing various inflammatory factors (IL-1β, IL-23, TNF-α, and IL-6), eventually leading to apoptosis of retinal neuronal cells and DRN
Paper: Role of Tau Protein Hyperphosphorylation in Diabetic Retinal Neurodegeneration. Jingyu Mu, et al. J Ophthalmol. 2025;2025(NA). PMC11922625, F2
Pathway figure: Interaction of tau and DRN
